Iron (part 3 of 4)
Homo sapiens, Comparative Toxicogenomics Database, MeSH D007501

- Deferoxamine inhibits the reaction [[Paraquat affects cellular iron ion homeostasis] which results in increased abundance of Iron], in A549 Cells (PMID 37507096)
- Deferoxamine inhibits the reaction [[sinpeinine A affects cellular iron ion homeostasis] which results in increased abundance of Iron], in HT29 Cells (PMID 39551424)
- Deferoxamine inhibits the reaction [[sinpeinine A affects cellular iron ion homeostasis] which results in increased abundance of Iron], in HCT116 Cells (PMID 39551424)
- [deoxynivalenol affects cellular iron ion homeostasis] which results in increased abundance of Iron, in Hep G2 Cells (PMID 39983889)
- [di-n-propyldithiocarbamate affects cellular iron ion homeostasis] which results in decreased abundance of Iron, in Stomach, Cell Line, Tumor (PMID 32687844)
- [erastin affects cellular iron ion homeostasis] which results in increased abundance of Iron, in Lens, Crystalline, Epithelial Cells, Cell Line (PMID 37648051)
- [erastin affects cellular iron ion homeostasis] which results in increased abundance of Iron, in Lens, Crystalline, Epithelial Cells, Cell Line, Mitochondria (PMID 37648051)
- [erastin affects cellular iron ion homeostasis] which results in increased abundance of Iron, in Salivary Glands, Cell Line, Tumor (PMID 38253083)
- [erastin affects cellular iron ion homeostasis] which results in increased abundance of Iron, in Cervix Uteri, Cell Line, Tumor (PMID 38727079)
- [erastin affects cellular iron ion homeostasis] which results in increased abundance of Iron, in HeLa Cells (PMID 38727079)
- [erastin affects cellular iron ion homeostasis] which results in increased abundance of Iron, in Hep G2 Cells (PMID 39983889)
- erastin promotes the reaction [[eriodictyol affects cellular iron ion homeostasis] which results in increased abundance of Iron], in Ovary, Cell Line, Tumor, Mitochondria (PMID 37020356)
- erastin promotes the reaction [[Ropivacaine affects cellular iron ion homeostasis] which results in increased abundance of Iron], in Ovary, Cell Line, Tumor (PMID 36124980)
- erastin promotes the reaction [[valtrate affects cellular iron ion homeostasis] which results in increased abundance of Iron], in A549 Cells (PMID 36048842)
- erastin promotes the reaction [[valtrate affects cellular iron ion homeostasis] which results in increased abundance of Iron], in Lung, Cell Line, Tumor (PMID 36048842)
- [eriodictyol affects cellular iron ion homeostasis] which results in increased abundance of Iron, in Ovary, Cell Line, Tumor, Mitochondria (PMID 37020356)
- [ethyl maltol affects cellular iron ion homeostasis] which results in increased abundance of Iron, in Neurons, Cell Line, Tumor, Intracellular Space (PMID 37606557)
- [evodiamine affects cellular iron ion homeostasis] which results in increased abundance of Iron, in PC-3 Cells (PMID 37611839)
- evodiamine inhibits the reaction [[Lactic Acid affects cellular iron ion homeostasis] which results in decreased abundance of Iron], in Prostate, Cell Line, Tumor (PMID 37611839)
- [ferric ammonium citrate affects cellular iron ion homeostasis] which results in increased abundance of Iron, in B-Lymphocytes, Cell Line, Tumor, Intracellular Space (PMID 39613235)
- ferrostatin-1 affects the reaction [KDM4A protein affects the reaction [[cobaltous chloride results in decreased abundance of Oxygen] inhibits the reaction [[erastin affects cellular iron ion homeostasis] which results in increased abundance of Iron]]], in Cervix Uteri, Cell Line, Tumor (PMID 38727079)
- ferrostatin-1 affects the reaction [KDM4A protein affects the reaction [[cobaltous chloride results in decreased abundance of Oxygen] inhibits the reaction [[erastin affects cellular iron ion homeostasis] which results in increased abundance of Iron]]], in HeLa Cells (PMID 38727079)
- ferrostatin-1 inhibits the reaction [[1-nitropyrene affects cellular iron ion homeostasis] which results in increased abundance of Iron], in Trophoblasts, Cell Line, Transformed (PMID 37993079)
- ferrostatin-1 inhibits the reaction [[1-nitropyrene affects cellular iron ion homeostasis] which results in increased abundance of Iron], in Placenta, Cell Line, Tumor (PMID 37993079)
- ferrostatin-1 inhibits the reaction [[25-hydroxycholesterol affects cellular iron ion homeostasis] which results in increased abundance of Iron], in Trophoblasts, Cell Line, Transformed, Intracellular Space (PMID 39197811)
- ferrostatin-1 inhibits the reaction [[[Antimony Potassium Tartrate results in increased abundance of Antimony] which affects cellular iron ion homeostasis] which results in increased abundance of Iron], in PC12 Cells (PMID 39954839)
- ferrostatin-1 inhibits the reaction [[arsenic disulfide affects cellular iron ion homeostasis] which results in increased abundance of Iron], in Lung, Cell Line, Tumor, Intracellular Space (PMID 36321791)
- ferrostatin-1 inhibits the reaction [[erastin affects cellular iron ion homeostasis] which results in increased abundance of Iron], in Lens, Crystalline, Epithelial Cells, Cell Line (PMID 37648051)
- ferrostatin-1 inhibits the reaction [[erastin affects cellular iron ion homeostasis] which results in increased abundance of Iron], in Lens, Crystalline, Epithelial Cells, Cell Line, Mitochondria (PMID 37648051)
- ferrostatin-1 inhibits the reaction [[erastin affects cellular iron ion homeostasis] which results in increased abundance of Iron], in Cervix Uteri, Cell Line, Tumor (PMID 38727079)
- ferrostatin-1 inhibits the reaction [[erastin affects cellular iron ion homeostasis] which results in increased abundance of Iron], in HeLa Cells (PMID 38727079)
- ferrostatin-1 inhibits the reaction [[eriodictyol affects cellular iron ion homeostasis] which results in increased abundance of Iron], in Ovary, Cell Line, Tumor, Mitochondria (PMID 37020356)
- ferrostatin-1 inhibits the reaction [[evodiamine affects cellular iron ion homeostasis] which results in increased abundance of Iron], in PC-3 Cells (PMID 37611839)
- ferrostatin-1 inhibits the reaction [[Firemaster BP-6 affects cellular iron ion homeostasis] which results in increased abundance of Iron], in Liver, Cell Line, Transformed (PMID 39934342)
- ferrostatin-1 inhibits the reaction [[lipopolysaccharide, E coli O55-B5 affects cellular iron ion homeostasis] which results in increased abundance of Iron], in Bronchi, Cell Line, Transformed (PMID 38454815)
- ferrostatin-1 inhibits the reaction [[Paraquat affects cellular iron ion homeostasis] which results in increased abundance of Iron], in A549 Cells (PMID 37507096)
- ferrostatin-1 inhibits the reaction [[Ropivacaine affects cellular iron ion homeostasis] which results in increased abundance of Iron], in Ovary, Cell Line, Tumor (PMID 36124980)
- ferrostatin-1 inhibits the reaction [[[Ropivacaine co-treated with Cisplatin] affects cellular iron ion homeostasis] which results in increased abundance of Iron], in Colon, Cell Line, Tumor, Intracellular Space (PMID 39053794)
- ferrostatin-1 inhibits the reaction [[[Ropivacaine results in increased susceptibility to Cisplatin] which affects cellular iron ion homeostasis] which results in increased abundance of Iron], in Colon, Cell Line, Tumor, Intracellular Space (PMID 39053794)
- ferrostatin-1 inhibits the reaction [[sinpeinine A affects cellular iron ion homeostasis] which results in increased abundance of Iron], in HT29 Cells (PMID 39551424)
- ferrostatin-1 inhibits the reaction [[sinpeinine A affects cellular iron ion homeostasis] which results in increased abundance of Iron], in HCT116 Cells (PMID 39551424)
- ferrostatin-1 inhibits the reaction [[[sodium arsenite results in increased abundance of Arsenic] which affects cellular iron ion homeostasis] which results in increased abundance of Iron], in Kidney, Cell Line, Transformed (PMID 37879473)
- ferrostatin-1 inhibits the reaction [[Valproic Acid affects cellular iron ion homeostasis] which results in increased abundance of Iron], in Hep G2 Cells (PMID 39147356)
- ferrostatin-1 inhibits the reaction [[valtrate affects cellular iron ion homeostasis] which results in increased abundance of Iron], in A549 Cells (PMID 36048842)
- ferrostatin-1 inhibits the reaction [[valtrate affects cellular iron ion homeostasis] which results in increased abundance of Iron], in Lung, Cell Line, Tumor (PMID 36048842)
- ferrostatin-1 promotes the reaction [[cobaltous chloride results in decreased abundance of Oxygen] inhibits the reaction [[erastin affects cellular iron ion homeostasis] which results in increased abundance of Iron]], in Cervix Uteri, Cell Line, Tumor (PMID 38727079)
- ferrostatin-1 promotes the reaction [[cobaltous chloride results in decreased abundance of Oxygen] inhibits the reaction [[erastin affects cellular iron ion homeostasis] which results in increased abundance of Iron]], in HeLa Cells (PMID 38727079)
- [Firemaster BP-6 affects cellular iron ion homeostasis] which results in increased abundance of Iron, in Liver, Cell Line, Transformed (PMID 39934342)
- FTH1 protein inhibits the reaction [[[Antimony Potassium Tartrate results in increased abundance of Antimony] which affects cellular iron ion homeostasis] which results in increased abundance of Iron], in PC12 Cells (PMID 39954839)
- gap 27 peptide inhibits the reaction [[Cisplatin affects cellular iron ion homeostasis] which results in increased abundance of Iron], in Kidney Tubules, Proximal, Epithelial Cells, Cell Line, Transformed (PMID 34785303)
- [ginkgetin binds to Iron] inhibits the reaction [1-Methyl-4-phenylpyridinium results in decreased cellular iron ion homeostasis], in Neural Stem Cells, Cell Line, Tumor (PMID 25968939)
- [ginkgetin binds to Iron] inhibits the reaction [[1-Methyl-4-phenylpyridinium results in decreased cellular iron ion homeostasis] which results in increased abundance of Iron], in Neural Stem Cells, Cell Line, Tumor (PMID 25968939)
- ginkgetin inhibits the reaction [[1-Methyl-4-phenylpyridinium results in decreased cellular iron ion homeostasis] which results in increased abundance of Iron], in Neural Stem Cells, Cell Line, Tumor (PMID 25968939)
- GJA1 protein affects the reaction [[Cisplatin affects cellular iron ion homeostasis] which results in increased abundance of Iron], in Kidney Tubules, Proximal, Epithelial Cells, Cell Line, Transformed (PMID 34785303)
- [Glucose affects cellular iron ion homeostasis] which results in increased abundance of Iron, in Kidney, Cell Line (PMID 38483099)
- KDM4A protein affects the reaction [[cobaltous chloride results in decreased abundance of Oxygen] inhibits the reaction [[erastin affects cellular iron ion homeostasis] which results in increased abundance of Iron]], in Cervix Uteri, Cell Line, Tumor (PMID 38727079)
- KDM4A protein affects the reaction [[cobaltous chloride results in decreased abundance of Oxygen] inhibits the reaction [[erastin affects cellular iron ion homeostasis] which results in increased abundance of Iron]], in HeLa Cells (PMID 38727079)
- KEAP1 protein affects the reaction [[Firemaster BP-6 affects cellular iron ion homeostasis] which results in increased abundance of Iron], in Liver, Cell Line, Transformed (PMID 39934342)
- [Lactic Acid affects cellular iron ion homeostasis] which results in decreased abundance of Iron, in Prostate, Cell Line, Tumor (PMID 37611839)
- [lipopolysaccharide, E coli O55-B5 affects cellular iron ion homeostasis] which results in increased abundance of Iron, in Bronchi, Cell Line, Transformed (PMID 38454815)
- liproxstatin-1 inhibits the reaction [[Paraquat affects cellular iron ion homeostasis] which results in increased abundance of Iron], in A549 Cells (PMID 37507096)
- liproxstatin-1 inhibits the reaction [[[Ropivacaine co-treated with Cisplatin] affects cellular iron ion homeostasis] which results in increased abundance of Iron], in Colon, Cell Line, Tumor, Intracellular Space (PMID 39053794)
- liproxstatin-1 inhibits the reaction [[[Ropivacaine results in increased susceptibility to Cisplatin] which affects cellular iron ion homeostasis] which results in increased abundance of Iron], in Colon, Cell Line, Tumor, Intracellular Space (PMID 39053794)
- [MIR149 mRNA affects cellular iron ion homeostasis] which results in increased abundance of Iron, in Neuroglia, Cell Line, Tumor (PMID 39617010)
- MIR149 mRNA promotes the reaction [[arenobufagin affects cellular iron ion homeostasis] which results in increased abundance of Iron], in Neuroglia, Cell Line, Tumor (PMID 39617010)
- NCOA4 protein affects the reaction [[beryllium sulfate affects cellular iron ion homeostasis] which results in increased abundance of Iron], in Bronchi, Epithelial Cells, Cell Line, Transformed (PMID 36843388)
- NCOA4 protein affects the reaction [[di-n-propyldithiocarbamate affects cellular iron ion homeostasis] which results in decreased abundance of Iron], in Stomach, Cell Line, Tumor (PMID 32687844)
- NFE2L2 protein inhibits the reaction [[Paraquat affects cellular iron ion homeostasis] which results in increased abundance of Iron], in A549 Cells (PMID 37507096)
- NNMT protein affects the reaction [[erastin affects cellular iron ion homeostasis] which results in increased abundance of Iron], in Hep G2 Cells (PMID 39983889)
- NNMT protein affects the reaction [[RSL3 compound affects cellular iron ion homeostasis] which results in increased abundance of Iron], in Hep G2 Cells (PMID 39983889)
- NNMT protein promotes the reaction [[deoxynivalenol affects cellular iron ion homeostasis] which results in increased abundance of Iron], in Hep G2 Cells (PMID 39983889)
- [NOTCH1 protein affects cellular iron ion homeostasis] which affects the abundance of Iron, in Salivary Glands, Cell Line, Tumor (PMID 38253083)
- NOTCH1 protein affects the reaction [[erastin affects cellular iron ion homeostasis] which results in increased abundance of Iron], in Salivary Glands, Cell Line, Tumor (PMID 38253083)
- [Paraquat affects cellular iron ion homeostasis] which results in increased abundance of Iron, in A549 Cells (PMID 37507096)
- [[Paraquat affects cellular iron ion homeostasis] which results in increased abundance of Iron] which results in increased ferroptosis, in A549 Cells (PMID 37507096)
- [Particulate Matter affects cellular iron ion homeostasis] which results in increased abundance of Iron, in Neurons, Cell Line, Tumor, Intracellular Space (PMID 36700298)
- [[PRKD2 protein affects the susceptibility to erastin] which affects cellular iron ion homeostasis] which affects the abundance of Iron, in A549 Cells (PMID 37951334)
- [[PRKD2 protein affects the susceptibility to erastin] which affects cellular iron ion homeostasis] which affects the abundance of Iron, in Lung, Cell Line, Tumor (PMID 37951334)
- pyrazolanthrone inhibits the reaction [[beta-lapachone affects cellular iron ion homeostasis] which results in increased abundance of Iron], in Colon, Cell Line, Tumor (PMID 38218311)
- [Ropivacaine affects cellular iron ion homeostasis] which results in increased abundance of Iron, in Ovary, Cell Line, Tumor (PMID 36124980)
- [[Ropivacaine affects cellular iron ion homeostasis] which results in increased abundance of Iron] which results in increased ferroptosis, in Ovary, Cell Line, Tumor (PMID 36124980)
- [[Ropivacaine co-treated with Cisplatin] affects cellular iron ion homeostasis] which results in increased abundance of Iron, in Colon, Cell Line, Tumor, Intracellular Space (PMID 39053794)
- Ropivacaine promotes the reaction [[Cisplatin affects cellular iron ion homeostasis] which results in increased abundance of Iron], in Colon, Cell Line, Tumor, Intracellular Space (PMID 39053794)
- [[Ropivacaine results in increased susceptibility to Cisplatin] which affects cellular iron ion homeostasis] which results in increased abundance of Iron, in Colon, Cell Line, Tumor, Intracellular Space (PMID 39053794)
- [RSL3 compound affects cellular iron ion homeostasis] which results in increased abundance of Iron, in Hep G2 Cells (PMID 39983889)
- salvianolic acid A inhibits the reaction [[[sodium arsenite results in increased abundance of Arsenic] which affects cellular iron ion homeostasis] which results in increased abundance of Iron], in Kidney, Cell Line, Transformed (PMID 37879473)
- [sinpeinine A affects cellular iron ion homeostasis] which results in increased abundance of Iron, in HT29 Cells (PMID 39551424)
- [sinpeinine A affects cellular iron ion homeostasis] which results in increased abundance of Iron, in HCT116 Cells (PMID 39551424)
- SLC7A11 protein inhibits the reaction [Deferoxamine inhibits the reaction [[Firemaster BP-6 affects cellular iron ion homeostasis] which results in increased abundance of Iron]], in Liver, Cell Line, Transformed (PMID 39934342)
- SLC7A11 protein inhibits the reaction [[valtrate affects cellular iron ion homeostasis] which results in increased abundance of Iron], in A549 Cells (PMID 36048842)
- SLC7A11 protein inhibits the reaction [[valtrate affects cellular iron ion homeostasis] which results in increased abundance of Iron], in Lung, Cell Line, Tumor (PMID 36048842)
- [[sodium arsenite results in increased abundance of Arsenic] which affects cellular iron ion homeostasis] which results in increased abundance of Iron, in Kidney, Cell Line, Transformed (PMID 37879473)
- [sodium bisulfide results in increased abundance of Hydrogen Sulfide] inhibits the reaction [[beryllium sulfate affects cellular iron ion homeostasis] which results in increased abundance of Iron], in Bronchi, Epithelial Cells, Cell Line, Transformed (PMID 36843388)
- tempol inhibits the reaction [[lipopolysaccharide, E coli O55-B5 affects cellular iron ion homeostasis] which results in increased abundance of Iron], in Bronchi, Cell Line, Transformed (PMID 38454815)
- [toosendanin affects cellular iron ion homeostasis] which results in increased abundance of Iron, in Hep G2 Cells (PMID 36801351)
- [Valproic Acid affects cellular iron ion homeostasis] which results in increased abundance of Iron, in Hep G2 Cells (PMID 39147356)
- [valtrate affects cellular iron ion homeostasis] which results in increased abundance of Iron, in A549 Cells (PMID 36048842)
- [valtrate affects cellular iron ion homeostasis] which results in increased abundance of Iron, in Lung, Cell Line, Tumor (PMID 36048842)
- [[valtrate affects cellular iron ion homeostasis] which results in increased abundance of Iron] which results in increased ferroptosis, in A549 Cells (PMID 36048842)
- [[valtrate affects cellular iron ion homeostasis] which results in increased abundance of Iron] which results in increased ferroptosis, in Lung, Cell Line, Tumor (PMID 36048842)
- vanillin inhibits the reaction [[Cadmium Chloride affects cellular iron ion homeostasis] which results in increased abundance of Iron], in Erythrocytes (PMID 37336463)
- [Acetaminophen co-treated with [ferric nitrate results in increased abundance of Iron]] results in decreased cellular metabolic process, in Hep G2 Cells (PMID 31678598)
- [Acetaminophen co-treated with [ferric nitrate results in increased abundance of Iron]] results in decreased cellular metabolic process, in HeLa Cells (PMID 31678598)
- astragaloside A inhibits the reaction [[Iron-Dextran Complex results in increased abundance of Iron] which results in decreased cellular metabolic process], in Retinal Pigment Epithelium, Cell Line (PMID 33285147)
- [Cytarabine co-treated with [[ferric ammonium citrate results in increased abundance of Iron] co-treated with [Fatty Acids, Omega-3 results in increased abundance of [Eicosapentaenoic Acid co-treated with Docosahexaenoic Acids]]]] results in decreased cellular metabolic process, in B-Lymphocytes, Cell Line, Tumor (PMID 39613235)
- [Cytarabine co-treated with [ferric ammonium citrate results in increased abundance of Iron]] results in decreased cellular metabolic process, in B-Lymphocytes, Cell Line, Tumor (PMID 39613235)
- Deferiprone inhibits the reaction [[Iron-Dextran Complex results in increased abundance of Iron] which results in decreased cellular metabolic process], in Retinal Pigment Epithelium, Cell Line (PMID 33285147)
- [ethyl maltol results in increased susceptibility to [ammonium ferrous sulfate results in increased abundance of Iron]] which results in decreased cellular metabolic process, in HEK293 Cells (PMID 33271249)
- [ethyl maltol results in increased susceptibility to [ammonium ferrous sulfate results in increased abundance of Iron]] which results in decreased cellular metabolic process, in Lung, Fibroblasts, Cell Line (PMID 33271249)
- [[ferric ammonium citrate results in increased abundance of Iron] co-treated with [Fatty Acids, Omega-3 results in increased abundance of [Eicosapentaenoic Acid co-treated with Docosahexaenoic Acids]]] results in decreased cellular metabolic process, in B-Lymphocytes, Cell Line, Tumor (PMID 39613235)
- [[ferric ammonium citrate results in increased abundance of Iron] which co-treated with Fatty Acids, Omega-3] results in decreased cellular metabolic process, in B-Lymphocytes, Cell Line, Tumor (PMID 39613235)
- [ferric ammonium citrate results in increased abundance of Iron] which results in decreased cellular metabolic process, in Endometrium, Stromal Cells, Cells, Cultured (PMID 34826546)
- [ferric ammonium citrate results in increased abundance of Iron] which results in decreased cellular metabolic process, in B-Lymphocytes, Cell Line, Tumor (PMID 39613235)
- [Iron-Dextran Complex results in increased abundance of Iron] which results in decreased cellular metabolic process, in Retinal Pigment Epithelium, Cell Line (PMID 33285147)
- Iron promotes the reaction [Arsenic results in decreased cellular metabolic process], in Hep G2 Cells (PMID 31739468)
- Rifampin inhibits the reaction [[Acetaminophen co-treated with [ferric nitrate results in increased abundance of Iron]] results in decreased cellular metabolic process], in Hep G2 Cells (PMID 31678598)
- Rifampin inhibits the reaction [[Acetaminophen co-treated with [ferric nitrate results in increased abundance of Iron]] results in decreased cellular metabolic process], in HeLa Cells (PMID 31678598)
- Iron affects cholesterol metabolic process, in Serum (PMID 22421054)
- Iron results in increased cytokine production involved in inflammatory response, in Blood (PMID 34014775)
- [Cytarabine co-treated with [ferric ammonium citrate results in increased abundance of Iron]] results in increased detection of oxidative stress, in B-Lymphocytes, Cell Line, Tumor (PMID 39613235)
- [[Cytarabine co-treated with [ferric ammonium citrate results in increased abundance of Iron]] results in increased detection of oxidative stress] which results in increased abundance of Malondialdehyde, in B-Lymphocytes, Cell Line, Tumor (PMID 39613235)
- [[Cytarabine co-treated with [ferric ammonium citrate results in increased abundance of Iron]] results in increased detection of oxidative stress] which results in increased abundance of Reactive Oxygen Species, in B-Lymphocytes, Cell Line, Tumor (PMID 39613235)
- [[[Fatty Acids, Omega-3 results in increased abundance of [Eicosapentaenoic Acid co-treated with Docosahexaenoic Acids]] co-treated with [ferric ammonium citrate results in increased abundance of Iron]] co-treated with Cytarabine] results in increased detection of oxidative stress, in B-Lymphocytes, Cell Line, Tumor (PMID 39613235)
- [[[[Fatty Acids, Omega-3 results in increased abundance of [Eicosapentaenoic Acid co-treated with Docosahexaenoic Acids]] co-treated with [ferric ammonium citrate results in increased abundance of Iron]] co-treated with Cytarabine] results in increased detection of oxidative stress] which results in increased abundance of Malondialdehyde, in B-Lymphocytes, Cell Line, Tumor (PMID 39613235)
- [[[[Fatty Acids, Omega-3 results in increased abundance of [Eicosapentaenoic Acid co-treated with Docosahexaenoic Acids]] co-treated with [ferric ammonium citrate results in increased abundance of Iron]] co-treated with Cytarabine] results in increased detection of oxidative stress] which results in increased abundance of Reactive Oxygen Species, in B-Lymphocytes, Cell Line, Tumor (PMID 39613235)
- [[Fatty Acids, Omega-3 results in increased abundance of [Eicosapentaenoic Acid co-treated with Docosahexaenoic Acids]] co-treated with [ferric ammonium citrate results in increased abundance of Iron]] results in increased detection of oxidative stress, in B-Lymphocytes, Cell Line, Tumor (PMID 39613235)
- [[[Fatty Acids, Omega-3 results in increased abundance of [Eicosapentaenoic Acid co-treated with Docosahexaenoic Acids]] co-treated with [ferric ammonium citrate results in increased abundance of Iron]] results in increased detection of oxidative stress] which results in increased abundance of Reactive Oxygen Species, in B-Lymphocytes, Cell Line, Tumor (PMID 39613235)
- [[ferric ammonium citrate results in increased abundance of Iron] which co-treated with Fatty Acids, Omega-3] results in increased detection of oxidative stress, in B-Lymphocytes, Cell Line, Tumor (PMID 39613235)
- [[[ferric ammonium citrate results in increased abundance of Iron] which co-treated with Fatty Acids, Omega-3] results in increased detection of oxidative stress] which results in increased abundance of Reactive Oxygen Species, in B-Lymphocytes, Cell Line, Tumor (PMID 39613235)
- [ferric ammonium citrate results in increased abundance of Iron] which results in increased detection of oxidative stress, in B-Lymphocytes, Cell Line, Tumor (PMID 39613235)
- [[ferric ammonium citrate results in increased abundance of Iron] which results in increased detection of oxidative stress] which results in increased abundance of Malondialdehyde, in B-Lymphocytes, Cell Line, Tumor (PMID 39613235)
- [[ferric ammonium citrate results in increased abundance of Iron] which results in increased detection of oxidative stress] which results in increased abundance of Reactive Oxygen Species, in B-Lymphocytes, Cell Line, Tumor (PMID 39613235)
- Acetylcysteine inhibits the reaction [[Iron co-treated with Ascorbic Acid] results in increased DNA modification], in Lung, Epithelial Cells, Cell Line, Tumor (PMID 26381084)
- [Iron co-treated with Ascorbic Acid] results in increased DNA modification, in Lung, Epithelial Cells, Cell Line, Tumor (PMID 26381084)
- Iron affects the reaction [LTF protein results in increased Fc-gamma receptor signaling pathway involved in phagocytosis], in Monocytes (PMID 3049672)
- [Artesunate results in increased ferroptosis] which results in increased abundance of Iron, in Hepatic Stellate Cells, Cell Line (PMID 30551460)
- [lipopolysaccharide, E coli O55-B5 results in increased ferroptosis] which results in increased abundance of Iron, in Bronchi, Cell Line, Transformed (PMID 38454815)
- [[shogaol affects iron ion homeostasis] which results in increased abundance of Iron] which results in increased ferroptosis, in Uterus, Cell Line, Tumor (PMID 36341865)
- tempol inhibits the reaction [[lipopolysaccharide, E coli O55-B5 results in increased ferroptosis] which results in increased abundance of Iron], in Bronchi, Cell Line, Transformed (PMID 38454815)
- [[TFRC protein results in increased uptake of Iron] which results in increased abundance of Lipid Peroxides] which results in increased ferroptosis, in Myocytes, Cardiac, Hybrid Cells (PMID 34648132)
- [Arachidonic Acid co-treated with Iron] results in decreased glutathione biosynthetic process, in Hep G2 Cells (PMID 27916511)
- Drugs, Chinese Herbal inhibits the reaction [[Arachidonic Acid co-treated with Iron] results in decreased glutathione biosynthetic process], in Hep G2 Cells (PMID 27916511)
- [Particulate Matter results in increased abundance of Iron] inhibits the reaction [Calcimycin results in decreased glutathione biosynthetic process], in Bronchi, Epithelial Cells, Cell Line (PMID 26419736)
- [Particulate Matter results in increased abundance of Iron] which results in decreased glutathione biosynthetic process, in Bronchi, Epithelial Cells, Cell Line (PMID 26419736)
- Plant Extracts inhibits the reaction [[Arachidonic Acid co-treated with Iron] results in decreased glutathione biosynthetic process], in Hep G2 Cells (PMID 27916511)
- [Arachidonic Acid co-treated with Iron] results in increased glutathione metabolic process, in Hep G2 Cells (PMID 30626086)
- [[Arachidonic Acid co-treated with Iron] results in increased glutathione metabolic process] which results in decreased abundance of Glutathione, in Hep G2 Cells (PMID 30626086)
- caffeic acid inhibits the reaction [[Arachidonic Acid co-treated with Iron] results in increased glutathione metabolic process], in Hep G2 Cells (PMID 30626086)
- caffeic acid inhibits the reaction [[[Arachidonic Acid co-treated with Iron] results in increased glutathione metabolic process] which results in decreased abundance of Glutathione], in Hep G2 Cells (PMID 30626086)
- Catechin inhibits the reaction [[Arachidonic Acid co-treated with Iron] results in increased glutathione metabolic process], in Hep G2 Cells (PMID 30626086)
- Catechin inhibits the reaction [[[Arachidonic Acid co-treated with Iron] results in increased glutathione metabolic process] which results in decreased abundance of Glutathione], in Hep G2 Cells (PMID 30626086)
